HrcA regulon
Thermotogales bacterium TBF 19.5.1, RegPrecise 3

Biological process: Heat shock response
Effector: Heat shock
Regulator family: HrcA
Regulator locus tag: Kole_1384
Regulog: HrcA - Thermotogales
Regulator type: Transcription factor
Regulation mode: repressor
Size: 8 genes in 3 operons
Method: comparative genomics reconstruction; positions are relative to the first gene's start codon

Regulated operons:
Operon groS-groL
  Site: TTAGCAGACTCATATAAAGAGTGCTAA at -71 (score 6.3)
  groS (Kole_1626): GroES chaperonin
  groL (Kole_1627): GroEL chaperonin
Operon dnaK-hsp20-clpB
  Site: ATGGCAAACTTGACATTCGATTGCTAA at -82 (score 5.6)
  dnaK (Kole_0886): Chaperone Hsp70
  hsp20 (Kole_0885): Chaperone Hsp20
  clpB (Kole_0884): Chaperone protein
Operon hrcA-grpE-dnaJ
  Site: TTAGCAGTCTCCAGGGAGGAGTGCTAA at -28 (score 5.6)
  hrcA (Kole_1384): Heat shock response regulator, HrcA family
  grpE (Kole_1385): Heat shock protein
  dnaJ (Kole_1386): Chaperone Hsp40
